Vanillylamine (cpd16467) in ModelSEED biochemistry

formula C8H12NO2, charge 1, mass 154.0; SMILES COc1cc(C[NH3+])ccc1O; InChIKey WRPWWVNUCXQDQV-UHFFFAOYSA-O

Synonyms: (4-hydroxy-3-methoxyphenyl)methanaminium; capsaicin precursor

KEGG C16666; MetaCyc CPD-9327; ChEBI 149596

Formed in:
- H+ + Vanillin + Aminated-Amine-Donors <=> Vanillylamine + Deaminated-Amine-Donors (rxn25237, EC 2.6.1.-)
- GABA + Vanillin <=> 4-Oxobutanoate + Vanillylamine (rxn39901)
- L-Alanine + Vanillin <=> Pyruvate + Vanillylamine (rxn55540)
Consumed in:
- Vanillylamine => Vanillin (rxn12107)
- Vanillylamine + 8-Methyl-6-nonenoic acid <=> H2O + Capsaicin (rxn15958)
- Vanillylamine + (6E)-8-methylnon-6-enoyl-CoA <=> CoA + H+ + Capsaicin (rxn55541)
- Vanillylamine + (4E)-6-methylhept-4-enoyl-CoA <=> CoA + H+ + nornorcapsaicin (rxn57376)
- Vanillylamine + 9-methyldecanoyl-CoA <=> CoA + H+ + homodihydrocapsaicin (rxn57895)
- Vanillylamine + 7-methyloct-6-enoyl-CoA <=> CoA + H+ + 5-ene-7-methyl norcapsaicin (rxn59530)
- Vanillylamine + 8-methylnonanoyl-coA <=> CoA + H+ + Dihydrocapsaicin (rxn59693)
- Vanillylamine + 7-methyloctanoyl-CoA <=> CoA + H+ + Nordihydrocapsaicin (rxn60293)
- Vanillylamine + (6E)-9-methyldec-6-enoyl-CoA <=> CoA + H+ + Homocapsaicin (rxn60457)